Curated chemical-gene interactions, Comparative Toxicogenomics Database
Organism: Rodentia

Effects on cell and tissue processes:
- the compound inhibits the reaction [Phenylephrine affects regulation of membrane potential], in Aorta, Endothelium, Vascular (PMID 11191623)

Compound: Nifedipine (MeSH D009543)
